MNXR148253: L-selenocysteine selenide-lyase (L-alanine-forming)

Reaction: Reduced acceptor + L-selenocysteine = L-alanine + hydrogenselenide + Acceptor
Not balanced or not checked.
Compounds:
- Reduced acceptor (MNXM1102419; keggC:C00030)
- L-selenocysteine (MNXM732923; chebi:57843), C3H7NO2Se, charge 0, SMILES [NH3+][C@@H](C[SeH])C(=O)[O-]
- L-alanine (MNXM1105732; chebi:57972), C3H7NO2, charge 0, SMILES C[C@H]([NH3+])C(=O)[O-]
- hydrogenselenide (MNXM1368697; chebi:29317), HSe, charge -1, SMILES [H][Se-]
- Acceptor (MNXM8975; keggC:C00028)
EC numbers: 4.4.1.16 (selenocysteine lyase)

The same reaction in each source database:
- KEGG R03599 (L-selenocysteine selenide-lyase (L-alanine-forming)): L-Selenocysteine + Reduced acceptor <=> Hydrogen selenide + L-Alanine + Acceptor
